Organism: Citrifermentans bemidjiense (strain ATCC BAA-1014 / DSM 16622 / JCM 12645 / Bem) (Geobacter bemidjiensis)

Sub-pathway: protoheme from protoporphyrin-IX
Step 1 of 1: Ferrochelatase, gene hemH (Gbem_0039), UniProt B5EJ44, EC 4.98.1.1
  heme b + 2 H(+) = protoporphyrin IX + Fe(2+) [RHEA:22584]
  Location: Cytoplasm
  Evidence for the pathway: by sequence model

Pathway: protoheme biosynthesis (porphyrin-containing compound metabolism) in Citrifermentans bemidjiense (strain ATCC BAA-1014 / DSM 16622 / JCM 12645 / Bem) (Geobacter bemidjiensis).
